Reaction: calcitroate (MNXM10864) [side 1] = calcitroate (MNXM10864) [side 2]
Mass and charge balanced. Transport between compartments.

The same reaction in each source database:
- BiGG: Calcitroic acid (D3) [extracellular] = Calcitroic acid (D3) [cytosol]
- BiGG: Calcitroic acid (D3) [cytosol] = Calcitroic acid (D3) [mitochondrion]
- BiGG: Calcitroic acid (D3) [model boundary] = Calcitroic acid (D3) [extracellular]
- VMH: Calcitroic Acid (D3) [cytosol] => Calcitroic Acid (D3) [extracellular]
- VMH: Calcitroic Acid (D3) [mitochondrion] => Calcitroic Acid (D3) [cytosol]

Names: Calcitroic acid transport from cytosol; Calcitroic acid transport from mitochondria; Calcitroic acid (D3) exchange

Source identifiers: BiGG CCA_D3t, BiGG CCA_D3tm, BiGG EX_cca_d3_e, VMH CCA_D3t, VMH CCA_D3tm
MetaNetX MNXR96491
